hsa-miR-548z
Homo sapiens, DIANA-TarBase

Experimentally supported targets (143):
- ABCC4 (ATP binding cassette subfamily C member 4 (PEL blood group))
- ABHD13 (abhydrolase domain containing 13)
- ACTG1 (actin gamma 1)
- ADD1 (adducin 1)
- AGO3 (argonaute RISC catalytic component 3)
- AHRR (aryl hydrocarbon receptor repressor)
- ANGEL2 (angel homolog 2)
- APH1A (aph-1A gamma-secretase subunit)
- ARID3A (AT-rich interaction domain 3A)
- ARIH1 (ariadne RBR E3 ubiquitin protein ligase 1)
- ATP8A2 (ATPase phospholipid transporting 8A2)
- BPNT1 (3'(2'), 5'-bisphosphate nucleotidase 1)
- BROX (BRO1 domain and CAAX motif containing)
- BTG2 (BTG anti-proliferation factor 2)
- C3orf38 (chromosome 3 open reading frame 38)
- C5orf24 (chromosome 5 open reading frame 24)
- CAB39 (calcium binding protein 39)
- CDC42SE2 (CDC42 small effector 2)
- CENPI (centromere protein I)
- CLDND1 (claudin domain containing 1)
- CLOCK (clock circadian regulator)
- CNOT6 (CCR4-NOT transcription complex subunit 6)
- CPEB2 (cytoplasmic polyadenylation element binding protein 2)
- CREBRF (CREB3 regulatory factor)
- CTDSPL2 (CTD small phosphatase like 2)
- CYP1B1 (cytochrome P450 family 1 subfamily B member 1)
- DCP2 (decapping mRNA 2)
- DDX17 (DEAD-box helicase 17)
- DENND11 (DENN domain containing 11)
- DENND4A (DENN domain containing 4A)
- DIMT1 (DIM1 rRNA methyltransferase and ribosome maturation factor)
- DSTYK (dual serine/threonine and tyrosine protein kinase)
- DUSP5 (dual specificity phosphatase 5)
- DYNLL2 (dynein light chain LC8-type 2)
- EPS8 (EGFR pathway substrate 8, signaling adaptor)
- FAM117A (family with sequence similarity 117 member A)
- FAM135A (family with sequence similarity 135 member A)
- FBXO11 (F-box protein 11)
- G3BP1 (G3BP stress granule assembly factor 1)
- GBP1 (guanylate binding protein 1)
- GINS1 (GINS complex subunit 1)
- GOLM2 (golgi membrane protein 2)
- GTF3C4 (general transcription factor IIIC subunit 4)
- HEATR1 (HEAT repeat containing 1)
- HIF1A (hypoxia inducible factor 1 subunit alpha)
- HIPK1 (homeodomain interacting protein kinase 1)
- HNRNPC (heterogeneous nuclear ribonucleoprotein C)
- HYPK (huntingtin interacting protein K)
- IRF4 (interferon regulatory factor 4)
- KDELR2 (KDEL endoplasmic reticulum protein retention receptor 2)
- KIF5C (kinesin family member 5C)
- KRAS (KRas proto-oncogene, GTPase)
- LANCL1 (LanC like glutathione S-transferase 1)
- LAPTM4A (lysosomal protein transmembrane 4 alpha)
- LARP4B (La ribonucleoprotein 4B)
- LATS2 (large tumor suppressor kinase 2)
- LCP1 (lymphocyte cytosolic protein 1)
- LMNB1 (lamin B1)
- LRCH1 (leucine rich repeats and calponin homology domain containing 1)
- MAP3K1 (mitogen-activated protein kinase kinase kinase 1)
- MATR3 (matrin 3)
- MCCC2 (methylcrotonyl-CoA carboxylase subunit 2)
- MGAT1 (alpha-1,3-mannosyl-glycoprotein 2-beta-N-acetylglucosaminyltransferase)
- MID1IP1 (MID1 interacting protein 1)
- MKNK2 (MAPK interacting serine/threonine kinase 2)
- MMADHC (metabolism of cobalamin associated D)
- MMGT1 (membrane magnesium transporter 1)
- MNX1 (motor neuron and pancreas homeobox 1)
- MOB1A (MOB kinase activator 1A)
- MOB1B (MOB kinase activator 1B)
- MSL3 (MSL complex subunit 3)
- MTF2 (metal response element binding transcription factor 2)
- MTMR2 (myotubularin related protein 2)
- MYB (MYB proto-oncogene, transcription factor)
- NAA40 (N-alpha-acetyltransferase 40, NatD catalytic subunit)
- NFYA (nuclear transcription factor Y subunit alpha)
- NIPA1 (NIPA magnesium transporter 1)
- NUP153 (nucleoporin 153)
- NUP58 (nucleoporin 58)
- PBRM1 (polybromo 1)
- PDCD10 (programmed cell death 10)
- PIK3C2A (phosphatidylinositol-4-phosphate 3-kinase catalytic subunit type 2 alpha)
- PLK4 (polo like kinase 4)
- PM20D2 (peptidase M20 domain containing 2)
- POLK (DNA polymerase kappa)
- PPP1R2 (protein phosphatase 1 regulatory inhibitor subunit 2)
- PPP1R9B (protein phosphatase 1 regulatory subunit 9B)
- PRKAR1A (protein kinase cAMP-dependent type I regulatory subunit alpha)
- PRR14L (proline rich 14 like)
- PSIP1 (PC4 and SRSF1 interacting protein 1)
- PSMD11 (proteasome 26S subunit, non-ATPase 11)
- RBM11 (RNA binding motif protein 11)
- RBPJ (recombination signal binding protein for immunoglobulin kappa J region)
- REL (REL proto-oncogene, NF-kB subunit)
- RELCH (RAB11 binding and LisH domain, coiled-coil and HEAT repeat containing)
- RIOK3 (RIO kinase 3)
- RMND5A (required for meiotic nuclear division 5 homolog A)
- RRM2B (ribonucleotide reductase regulatory TP53 inducible subunit M2B)
- RTL8A (retrotransposon Gag like 8A)
- SAMD8 (sterile alpha motif domain containing 8)
- SENP5 (SUMO specific peptidase 5)
- SEPSECS (Sep (O-phosphoserine) tRNA:Sec (selenocysteine) tRNA synthase)
- SGMS2 (sphingomyelin synthase 2)
- SINHCAF (SIN3-HDAC complex associated factor)
- SLBP (stem-loop histone mRNA binding protein)
- SLC35E4 (solute carrier family 35 member E4)
- SLC36A4 (solute carrier family 36 member 4)
- SOD2 (superoxide dismutase 2)
- SOX5 (SRY-box transcription factor 5)
- SRP19 (signal recognition particle 19)
- STARD3NL (STARD3 N-terminal like)
- STIL (STIL centriolar assembly protein)
- STK17B (serine/threonine kinase 17b)
- STX12 (syntaxin 12)
- SUN1 (Sad1 and UNC84 domain containing 1)
- SYPL1 (synaptophysin like 1)
- TACC1 (transforming acidic coiled-coil containing protein 1)
- TAF8 (TATA-box binding protein associated factor 8)
- TCERG1 (transcription elongation regulator 1)
- TGIF2 (TGFB induced factor homeobox 2)
- TLNRD1 (talin rod domain containing 1)
- TMED7 (transmembrane p24 trafficking protein 7)
- TMED8 (transmembrane p24 trafficking protein family member 8)
- TNFRSF10B (TNF receptor superfamily member 10b)
- TNPO1 (transportin 1)
- TNRC6B (trinucleotide repeat containing adaptor 6B)
- TRAM1 (translocation associated membrane protein 1)
- TRPS1 (transcriptional repressor GATA binding 1)
- TSC22D3 (TSC22 domain family member 3)
- TSEN34 (tRNA splicing endonuclease subunit 34)
- TULP4 (TUB like protein 4)
- UBE2D3 (ubiquitin conjugating enzyme E2 D3)
- UBXN7 (UBX domain protein 7)
- UFL1 (UFM1 specific ligase 1)
- UPF1 (UPF1 RNA helicase and ATPase)
- VAMP3 (vesicle associated membrane protein 3)
- WDR33 (WD repeat domain 33)
- YWHAH (tyrosine 3-monooxygenase/tryptophan 5-monooxygenase activation protein eta)
- ZFAND1 (zinc finger AN1-type containing 1)
- ZFP36 (ZFP36 zinc finger CCCH-type)
- ZNF367 (zinc finger protein 367)
- ZNF431 (zinc finger protein 431)
- ZNF664 (zinc finger protein 664)
